Pathway figure: Metabolic pathway of purines
Paper: Uric acid, an important screening tool to detect inborn errors of metabolism: a case series. Eresha Jasinge, et al. BMC Res Notes. 2017;10:454. PMC5588617, F1
Text mining of the figure suggests these Homo sapiens genes: IMPA1, BRAP, NT5C2, APRT, MFAP1, HPRT1, PNP, PPY, GDA

Caption: Metabolic pathway of purines. HGPRT hypoxanthine guanine phosphoribosyl transferase, PNP purine neucleosidephosphorylase, AMP adenosine monophosphate, IMP inosine monophosphate, GMP guanosine monophosphate, AK adenosine kinase, AMPD AMP deaminase, AD adenosine deaminase
